trmA
Escherichia coli K-12 MG1655, RegulonDB 14.5

Location: 4162170-4163270, reverse strand
Promoter sequences: the transcription start is the capital letter

Genes in order:
1. trmA (b3965): tRNA m5U54 methyltransferase

Transcription units:
- trmA, from promoter trmAp (sigma32), start -25 from trmA, sequence ctcacaaataggaattcatcaagatctggacatctgatgagcaatccctacaatcgccgcGtactttaatttttcaggata; activated by Fis; ends at a mapped terminator. Strong evidence, PMID 1999392.
